3,7-dideoxy-D-threo-hepto-2,6-diulosonate (cpd15857) in ModelSEED biochemistry

formula C7H9O6, charge -1, mass 189.0

BiGG dohdu

Formed in:
- H2O + NAD + 3,7-dideoxy-D-threo-hepto-2-amino-6-ulosonate <=> NADH + NH3 + H+ + 3,7-dideoxy-D-threo-hepto-2,6-diulosonate (rxn10501)
Consumed in:
- 3,7-dideoxy-D-threo-hepto-2,6-diulosonate <=> 5-Dehydroquinate (rxn10492)